Pathway figure: The Inflammatory Response in Mediating Functional Recovery Following Composite Tissue Injuries
Paper: The Role of the Inflammatory Response in Mediating Functional Recovery Following Composite Tissue Injuries. Naveena B. Janakiram, et al. Int J Mol Sci. 2021 Dec;22(24):13552. PMC8705789, F4
Candidate Homo sapiens genes, from OCR of the figure and alias matching: CD48, ATP8A2, IDO1, EIF2AK4, NELFCD, IL10

Caption: Stress-induced amino acid-sensitive pathway, GCN2 signaling is activated in CTI conditions at the very early stages, thus inducing Treg functions not necessary at that stage of wound healing, thus inhibiting/disrupting the natural course of the acute pro-inflammatory phase. Increased expression of Tregs at early stages delays wound healing through the GCN2 pathway.
